ift81 (ZFIN:ZDB-GENE-040714-3)
GO-CAM causal activity model. Organism: Danio rerio.

Annotated activities:
- ift81 acts causally upstream of or within regulation of TOR signaling [mutant phenotype: PMID 19008302]
- ift81 acts causally upstream of or within pronephros development [genetic interaction: PMID 19008302]